Reaction: 3-Hydroxy-7,8-dimethoxy-6-isopropoxy-2-naphthoate + CoA <=> 3-Hydroxy-7,8-dimethoxy-6-isopropoxy-2-naphthoyl-CoA
KEGG reaction R11390

[Equation]
3-Hydroxy-7,8-dimethoxy-6-isopropoxy-2-naphthoate + CoA <=> 3-Hydroxy-7,8-dimethoxy-6-isopropoxy-2-naphthoyl-CoA

[Compounds]
* CoA (C00010, C21H36N7O16P3S)
* 3-Hydroxy-7,8-dimethoxy-6-isopropoxy-2-naphthoate (C21323, C16H18O6)
* 3-Hydroxy-7,8-dimethoxy-6-isopropoxy-2-naphthoyl-CoA (C21324, C37H52N7O21P3S)

[Substrate-product pairs]
* CoA / 3-Hydroxy-7,8-dimethoxy-6-isopropoxy-2-naphthoyl-CoA (RC00004)
* 3-Hydroxy-7,8-dimethoxy-6-isopropoxy-2-naphthoate / 3-Hydroxy-7,8-dimethoxy-6-isopropoxy-2-naphthoyl-CoA (RC00174)

[Pathways]
* Biosynthesis of enediyne antibiotics (map01059)
* Metabolic pathways (map01100)
* Biosynthesis of secondary metabolites (map01110)

[Modules]
* Kedarcidin 2-hydroxynaphthoate moiety biosynthesis, malonyl-CoA => 3,6,8-trihydroxy-2-naphthoate => 3-hydroxy-7,8-dimethoxy-6-isopropoxy-2-naphthoyl-CoA (M00831)

[Orthologs]
* acyl-CoA synthetase (kedN2, K21225)

[Comment]
* proposed pathway
* incomplete reaction
